Ortholog: uncharacterized protein
KEGG ortholog K09133

## Functional classification
* KEGG Orthology (KO) > Not Included in Pathway or Brite > Poorly characterized > Function unknown

## Cross-references
* COG: COG1906
